Reaction: H2O + 1-Nitronaphthalene-5,6-oxide <-> 1-Nitro-5,6-dihydroxy-dihydronaphthalene (SABIO-RK)